Candidate Homo sapiens genes, from OCR of the figure and alias matching: JAK2, SOCS3, MTOR, STAT3, LRP1

Caption: In OSCCs, bLF internalizes into cells through LRP1 and suppressed NF-kB p65/Akt pathways. The attenuation of p65/Akt by bLF may inhibit G1/S cell cycle through the inhibition of downstream signaling pathways including mTOR/S6K and STAT3 and induce apoptosis in OSCC. Moreover, SOCS3, which is a negative regulator of STAT3, is upregulated. The overexpression of of SOCS3 in OSCC by bLF may downregulate JAK2/STAT3 pathway leading to the induction of G1/S cell cycle arrest.
Paper: Molecular mechanism of inhibitory effects of bovine lactoferrin on the growth of oral squamous cell carcinoma. Chanbora Chea, et al. PLoS One. 2018;13(1):e0191683. PMC5790278, Fig 7
Pathway figure: Molecular mechanism of inhibitory effects of bovine lactoferrin on the growth of oral squamous cell carcinoma
